Pathway figure: Current working model of convergent pathways to PMF
Paper: Multiple Pathways to Long-lasting Phrenic Motor Facilitation. Erica A. Dale-Nagle, et al. Adv Exp Med Biol. ;669:225-230. PMC3021942, F2

Caption: Current working model of convergent pathways to PMF. The “Q” pathway (left, black arrows) is elicited by intermittent activation of Gq-coupled metabotropic receptors (e.g. 5-HT2 or α1). Subsequent activation of protein kinase C (PKC) initiates new BDNF synthesis and increases NADPH oxidase (NOX) activity. BDNF activates TrkB and then ERK MAP kinases (pERK). Protein phosphatases (PP2/5) normally constrain pLTF, but are regulated via NADPH oxidase (NOX) dependent ROS formation. The “S” pathway (right; white arrows) is elicited by Gs-coupled metabotropic receptors (eg. 5-HT7 and A2A) coupled to protein kinase A (PKA). PKA may induce new synthesis of an immature TrkB isoform, which auto-phosphorylates and signals from inside the cell via Akt activation (pAkt). We postulate that both pERK and pAkt phosphorylate glutamate receptors, thereby giving rise to greater synaptic strength and PMF. We cannot rule out changes in motor neuron excitability as a cause of PMF, for example via membrane insertion of ion channels.
